L-serine biosynthesis in Legionella pneumophila (strain Corby)

Class: Amino-acid biosynthesis

Sub-pathway: L-serine from 3-phospho-D-glycerate
Step 2 of 3: Phosphoserine aminotransferase, gene serC (LPC_0834), UniProt A5IBR0, EC 2.6.1.52
  O-phospho-L-serine + 2-oxoglutarate = 3-phosphooxypyruvate + L-glutamate [RHEA:14329]
  4-(phosphooxy)-L-threonine + 2-oxoglutarate = (R)-3-hydroxy-2-oxo-4-phosphooxybutanoate + L-glutamate [RHEA:16573]
  Cofactors: pyridoxal 5'-phosphate
  Location: Cytoplasm
  Function: Catalyzes the reversible conversion of 3-phosphohydroxypyruvate to phosphoserine and of 3-hydroxy-2-oxo-4-phosphonooxybutanoate to phosphohydroxythreonine.
  Evidence for the pathway: by sequence model
